Ortholog: antitoxin VapB12
KEGG ortholog K28257
Symbol: vapB12
